Pathway: L-phenylalanine biosynthesis
Organism: Mycobacterium sp. (strain MCS)

Class: Amino-acid biosynthesis

Sub-pathway: phenylpyruvate from prephenate
Step 1 of 1: Prephenate dehydratase, gene pheA (Mmcs_5034), UniProt Q1B1U6, EC 4.2.1.51
  prephenate + H(+) = 3-phenylpyruvate + CO2 + H2O [RHEA:21648]
